Organism: Homo sapiens
Source: CORUM
Cell line: HEK 293 cells
Purification: anti tag coimmunoprecipitation
Reference: PMID 17237226

Subunits (3):
- DLG1 (discs large MAGUK scaffold protein 1): Disks large homolog 1; 1 copies
- MPP7 (MAGUK p55 scaffold protein 7): MAGUK p55 subfamily member 7; 1 copies
- LIN7C (lin-7 cell polarity scaffold C): Protein lin-7 homolog C; 1 copies

Complex: MPP7-DLG1-LIN7C complex
Functions: MPP7-DLG1-LIN7 complex
